The nuclear pore complex (NPC) and classical nuclear import pathway
Viral and Cellular Requirements for the Nuclear Entry of Retroviral Preintegration Nucleoprotein Complexes. Kenneth A. Matreyek, et al. Viruses. 2013 Oct;5(10):2483-2511. PMC3814599, Figure 1

Schematic of the nuclear pore complex (NPC) and classical nuclear import pathway. (top) General NPC substructures and locations of nucleoporins (NUPs) that scored as potential HIV-1 co-factors in genome-wide RNA interference screens [,,,]. Asterisks denote NUPs that scored in more than one screen. (bottom) The Ran-based nuclear import cycle. Import protein cargo binds to a karyopherin (KPN) β protein, oftentimes bridged by a member of the KPN α protein family (KPN β1, which is also referred to as importin β1, and KPN α2 or importin α1, depicted, are canonical members of each protein family). KPN β1 ferries the complex through the NPC channel. The engagement of KPN β1 by Ran-GTP concentrated at the nuclear basket releases the KPN α-cargo complex into the nucleus. KPN β1 becomes free to bind additional import cargo after Ran dissociates from it upon RanBP1 binding and Ran-GTP hydrolysis, stimulated by RanGAP concentrated at the cytoplasmic filaments.

Automatic matches of the figure's words to Homo sapiens gene names (unchecked): NUP62, NUP85, NUP98, NUP107, NUP133, NUP160, NUP155, NUP210, NUP214, NUP153, NUP50, TPR, RAN, RANBP1
